Pathway: glycogen biosynthesis
Organism: Caldicellulosiruptor bescii (strain ATCC BAA-1888 / DSM 6725 / KCTC 15123 / Z-1320) (Anaerocellum thermophilum)

Class: Glycan biosynthesis

Member: Glycogen synthase, gene glgA (Athe_0555), UniProt B9MPC0, EC 2.4.1.21
  [(1->4)-alpha-D-glucosyl](n) + ADP-alpha-D-glucose = [(1->4)-alpha-D-glucosyl](n+1) + ADP + H(+) [RHEA:18189]
  Evidence for the pathway: by sequence model
